hopx (ZFIN:ZDB-GENE-031016-2)
GO-CAM causal activity model. Organism: Danio rerio.

Annotated activities:
- hopx acts causally upstream of or within heart development [PMID 12297045]